Organism: Burkholderia thailandensis (strain ATCC 700388 / DSM 13276 / CCUG 48851 / CIP 106301 / E264)

Sub-pathway: ADP-L-glycero-beta-D-manno-heptose from D-glycero-beta-D-manno-heptose 7-phosphate
Step 4 of 4: ADP-L-glycero-D-manno-heptose-6-epimerase, gene hldD (BTH_I1644), UniProt Q2SY18, EC 5.1.3.20
  ADP-D-glycero-beta-D-manno-heptose = ADP-L-glycero-beta-D-manno-heptose [RHEA:17577]
  Cofactors: NADP(+)
  Function: Catalyzes the interconversion between ADP-D-glycero-beta-D-manno-heptose and ADP-L-glycero-beta-D-manno-heptose via an epimerization at carbon 6 of the heptose.
  Evidence for the pathway: by sequence model

Pathway: ADP-L-glycero-beta-D-manno-heptose biosynthesis (nucleotide-sugar biosynthesis) in Burkholderia thailandensis (strain ATCC 700388 / DSM 13276 / CCUG 48851 / CIP 106301 / E264).
